# protein kinase C iota
Class: enzyme
Family: Iota subfamily
Genes: human PRKCI; mouse Prkci; rat Prkci

Ligands:
staurosporine (inhibitor, inhibition; pIC50 6.5; human; PMID 17875639)